# ADAMTS9
Organism: Homo sapiens
Identifier: Q9P2N4
Protein name: A disintegrin and metalloproteinase with thrombospondin motifs 9

Regulation collected from pathway and interaction resources:
AR (Androgen receptor) regulates transcription of ADAMTS9 [HTRIdb; PMID 20610535]
hsa-miR-29a-3p targets the mRNA of ADAMTS9 [miRTarBase; PMID 20971881]
hsa-miR-372-3p targets the mRNA of ADAMTS9 [miRTarBase; PMID 31637209]

Intercellular roles and location: ecm, ecm regulator, extracellular, intracellular, receptor, secreted, secreted enzyme, secreted peptidase, transmembrane